IL1R2: innate immunity interactions
Curated in InnateDB. Organism: Homo sapiens.

ADAM17 interacts with IL1R2 (physical association). pull down, epithelial cell, embryonic kidney cell line, PMID 24790088
Complex of 3 interactors (physical association). x-ray crystallography, PMID 20802483; surface plasmon resonance, PMID 20802483
IL1R2 interacts with IL1A (physical association). anti tag coimmunoprecipitation, epithelial cell, embryonic kidney cell line, PMID 23395675; proximity ligation assay, PMID 25241761
IL1R2 interacts with IL1B (physical association). protein cross-linking with a bifunctional reagent, PMID 7878046
IL1R2 physically interacts with IL1A (physical interaction). competition binding, PMID 1833184
IL1R2 physically interacts with IL1B (physical interaction; IL1B dna). competition binding, PMID 1833184
IL1R2 physically interacts with IL1RN (physical interaction). competition binding, PMID 1833184